Organism: Homo sapiens
Type: transporter
Location: Mitochondrion inner membrane; Multi-pass membrane protein
General function: Involved in transporter activity
Specific function: Transports folate across the inner membranes of mitochondria.
Domains: Mito_carr (PF00153)

## Associated metabolites
Folic acid (PMID 17139284, 17016423)

## Gene Ontology
Biological process: mitochondrial transport; folic acid metabolic process
Cellular component: mitochondrial inner membrane; integral to membrane
Component: cell part; mitochondrial inner membrane; organelle membrane; organelle inner membrane; membrane
Function: binding; transporter activity
Molecular function: folic acid transporter activity
Process: establishment of localization; transmembrane transport; transport

## References
PMID 14702039, PMID 15489334, PMID 10978331

Protein: Mitochondrial folate transporter/carrier (gene SLC25A32, UniProt Q9H2D1, HMDBP10853, locus 8q22.3); also called Solute carrier family 25 member 32